One subsystem of OptFlux repository model iCAC490, a genome-scale metabolic model of Clostridium acetobutylicum ATCC 824: 2 reactions and 2 genes.

1. D-Phenylalanine:2-oxoglutarate aminotransferase, EC 2.6.1.21
   2-Oxoglutarate + L-Phenylalanine <=> 0.02 H+ + Phenylpyruvate + D-Glutamate  (cytoplasm)
   Genes: CAC0792

2. phenylpropanoate:NAD+ delta2-oxidoreductase, EC 1.3.1.31
   NAD+ + Phenylpropanoate <=> NADH + H+ + trans-Cinnamate  (cytoplasm)
   Genes: CAC3371

Genes: CAC0792, CAC3371

Subsystem: phenylanine metabolism